Text mining of the figure suggests these Homo sapiens genes: MCAT, NDUFAB1, CPAT1, FAS, FASN, OXSM, TBCE, SEMA6A, TMED7, LINC01194

Caption: A model pathway describing flux through primary aliphatic lipid metabolic pathways in plants. The red X indicates the location of normal ACC1 activity and the site of the gsd1 metabolic lesion. ACP, Acyl carrier protein; FAS, fatty acid synthase; KAS, 3-ketoacyl-acyl carrier protein synthase; MCAT, malonyl-CoA:ACP acyltransferase, SAD, stearoyl-ACP desaturase.
Paper: The glossyhead1 Allele of ACC1 Reveals a Principal Role for Multidomain Acetyl-Coenzyme A Carboxylase in the Biosynthesis of Cuticular Waxes by Arabidopsis. Shiyou Lü, et al. Plant Physiol. 2011 Nov;157(3):1079-1092. PMC3252135, F13
Pathway figure: A model pathway describing flux through primary aliphatic lipid metabolic pathways in plants
